LPS lipid A biosynthesis in Streptococcus agalactiae serotype Ia (strain ATCC 27591 / A909 / CDC SS700)

Class: Bacterial outer membrane biogenesis

Member: Bifunctional protein GlmU, gene glmU (SAK_1561), UniProt Q3JZY6, EC 2.7.7.23, 2.3.1.157
  alpha-D-glucosamine 1-phosphate + acetyl-CoA = N-acetyl-alpha-D-glucosamine 1-phosphate + CoA + H(+) [RHEA:13725]
  N-acetyl-alpha-D-glucosamine 1-phosphate + UTP + H(+) = UDP-N-acetyl-alpha-D-glucosamine + diphosphate [RHEA:13509]
  Cofactors: Mg(2+)
  Location: Cytoplasm
  Evidence for the pathway: by sequence model
